Organism: Mus spretus (Western Mediterranean mouse) (Mus musculus spretus)

Sub-pathway: S-adenosylmethioninamine from S-adenosyl-L-methionine
Step 1 of 1: S-adenosylmethionine decarboxylase proenzyme 2, gene Amd2, UniProt P82185, EC 4.1.1.50
  S-adenosyl-L-methionine + H(+) = S-adenosyl 3-(methylsulfanyl)propylamine + CO2 [RHEA:15981]
  Cofactors: pyruvate

Pathway: S-adenosylmethioninamine biosynthesis (amine and polyamine biosynthesis) in Mus spretus (Western Mediterranean mouse) (Mus musculus spretus).
